MNXR123082: GDP-mannose: D-fructose-6-phosphate 2-alpha-D-mannosyltransferase

Reaction: GDP (MNXM1103285) + beta-D-fructofuranosyl alpha-D-mannopyranoside 6(F)-phosphate (MNXM1914) + H(+) (MNXM1) = GDP-alpha-D-mannose (MNXM1104188) + beta-D-fructose 6-phosphate (MNXM1107898)
Mass and charge balanced.
Compounds:
- GDP (MNXM1103285; chebi:58189), C10H12N5O11P2, charge -3, SMILES NC1=NC2=C(N=CN2[C@@H]2O[C@H](COP(=O)([O-])OP(=O)([O-])[O-])[C@@H](O)[C@H]2O)C(=O)N1
- beta-D-fructofuranosyl alpha-D-mannopyranoside 6(F)-phosphate (MNXM1914; chebi:58870), C12H21O14P, charge -2, SMILES O=P([O-])([O-])OC[C@H]1O[C@@](CO)(O[C@H]2O[C@H](CO)[C@@H](O)[C@H](O)[C@@H]2O)[C@@H](O)[C@@H]1O
- H(+) (MNXM1; mnx:PROTON), H, charge 1, SMILES [H+]
- GDP-alpha-D-mannose (MNXM1104188; chebi:57527), C16H23N5O16P2, charge -2, SMILES NC1=NC2=C(N=CN2[C@@H]2O[C@H](COP(=O)([O-])OP(=O)([O-])O[C@H]3O[C@H](CO)[C@@H](O)[C@H](O)[C@@H]3O)[C@@H](O)[C@H]2O)C(=O)N1
- beta-D-fructose 6-phosphate (MNXM1107898; chebi:57634), C6H11O9P, charge -2, SMILES O=P([O-])([O-])OC[C@H]1O[C@](O)(CO)[C@@H](O)[C@@H]1O
EC numbers: 2.4.1.246 (mannosylfructose-phosphate synthase)

The same reaction in each source database:
- KEGG R08947 (GDP-mannose: D-fructose-6-phosphate 2-alpha-D-mannosyltransferase): GDP-mannose + D-Fructose 6-phosphate <=> GDP + beta-D-Fructofuranosyl-alpha-D-mannopyranoside 6F-phosphate
- MetaCyc RXN-9935: GDP-alpha-D-mannose + beta-D-fructofuranose 6-phosphate => mannosylfructose-phosphate + GDP + H+
- Rhea 26039: beta-D-fructose 6-phosphate + GDP-alpha-D-mannose = beta-D-fructofuranosyl alpha-D-mannopyranoside 6(F)-phosphate + GDP + H(+)
- ModelSEED rxn14357 (GDP-mannose: D-fructose-6-phosphate 2-alpha-D-mannosyltransferase; R08947): D-fructose-6-phosphate + GDP-mannose = GDP + Mannosylfructose 6-phosphate
- ModelSEED rxn15878 (GDP-mannose: D-fructose-6-phosphate 2-alpha-D-mannosyltransferase; GDP-mannose:D-fructose-6-phosphate 2-alpha-D-mannosyltransferase; MFPS; R08947; mannosylfructose-6-phosphate synthase; mannosylfructose-phosphate synthase): GDP-mannose + beta-D-Fructose 6-phosphate = GDP + Mannosylfructose 6-phosphate
